Anteisopentadecanoyllysylphophatidylglycerol (cpd15789) in ModelSEED biochemistry

formula C42H84N2O11P, charge 1, mass 823.0

Formed in:
- ATP + L-Lysine + Dianteisopentadecanoylphosphatidylglycerol <=> PPi + AMP + Anteisopentadecanoyllysylphophatidylglycerol (rxn10332)
Consumed in:
- 0.01816 phosphatidylethanolamine ditetradecanoyl + 0.07327 phosphatidylethanolamine dihexadecanoyl + 0.02483 phosphatidylethanolamine dioctadecanoyl + 0.005699 Phosphatidylglycerol ditetradecanoyl + 0.02308 Phosphatidylglycerol dihexadecanoyl + 0.007846 Phosphatidylglycerol dioctadecanoyl + 0.05369 Diisoheptadecanoylphosphatidylethanolamine + 0.1262 Dianteisoheptadecanoylphosphatidylethanolamine + 0.008684 Diisotetradecanoylphosphatidylethanolamine + 0.1459 Diisopentadecanoylphosphatidylethanolamine + 0.2473 Dianteisopentadecanoylphosphatidylethanolamine + 0.0341 Diisohexadecanoylphosphatidylethanolamine + 0.008709 Triglucosyl-1,2 dipalmitoylglycerol + 0.002095 Triglucosyl-1,2 dimyristoylglycerol + 0.003029 Triglucosyl-1,2 distearoylglycerol + 0.006468 Triglucosyl-1,2 diisoheptadecanoylglycerol + 0.0152 Triglucosyl-1,2 dianteisoheptadecanoylglycerol + 0.001002 Triglucosyl-1,2 diisotetradecanoylglycerol + 0.0171 Triglucosyl-1,2 diisopentadecanoylglycerol + 0.02897 Triglucosyl-1,2 dianteisopentadecanoylglycerol + 0.004053 Triglucosyl-1,2 diisohexadecanoylglycerol + 0.01694 Diisoheptadecanoylphosphatidylglycerol + 0.03982 Dianteisoheptadecanoylphosphatidylglycerol + 0.002726 Diisotetradecanoylphosphatidylglycerol + 0.04589 Diisopentadecanoylphosphatidylglycerol + 0.07776 Dianteisopentadecanoylphosphatidylglycerol + 0.01074 Diisohexadecanoylphosphatidylglycerol + 0.01447 Diglucosyl-1,2 dipalmitoylglycerol + 0.003517 Diglucosyl-1,2 dimyristoylglycerol + 0.004989 Diglucosyl-1,2 distearoylglycerol + 0.0107 Diglucosyl-1,2 diisoheptadecanoylglycerol + 0.02515 Diglucosyl-1,2 dianteisoheptadecanoylglycerol + 0.001682 Diglucosyl-1,2 diisotetradecanoylglycerol + 0.02855 Diglucosyl-1,2 diisopentadecanoylglycerol + 0.04838 Diglucosyl-1,2 dianteisopentadecanoylglycerol + 0.006735 Diglucosyl-1,2 diisohexadecanoylglycerol + 0.01119 Monoglucosyl-1,2 dipalmitoylglycerol + 0.00276 Monoglucosyl-1,2 dimyristoylglycerol + 0.003807 Monoglucosyl-1,2 distearoylglycerol + 0.008216 Monoglucosyl-1,2 diisoheptadecanoylglycerol + 0.01931 Monoglucosyl-1,2 dianteisoheptadecanoylglycerol + 0.00132 Monoglucosyl-1,2 diisotetradecanoylglycerol + 0.02224 Monoglucosyl-1,2 diisopentadecanoylglycerol + 0.03768 Monoglucosyl-1,2 dianteisopentadecanoylglycerol + 0.005208 Monoglucosyl-1,2 diisohexadecanoylglycerol + 0.002845 Palmitoyllysylphophatidylglycerol + 0.0006934 Myristoyllysylphophatidylglycerol + 0.0009777 Stearoyllysylphophatidylglycerol + 0.0021 Isoheptadecanoyllysylphophatidylglycerol + 0.004935 Anteisoheptadecanoyllysylphophatidylglycerol + 0.0003316 Isotetradecanoyllysylphophatidylglycerol + 0.005621 Isopentadecanoyllysylphophatidylglycerol + 0.009523 Anteisopentadecanoyllysylphophatidylglycerol + 0.001324 Isohexadecanoyllysylphophatidylglycerol + 0.0005977 Palmitoylcardiolipin (B. subtilis) + 0.0001484 Myristoylcardiolipin (B. subtilis) + 0.0002022 Stearoylcardiolipin (B. subtilis) + 0.0004375 Isoheptadecanoylcardiolipin (B. subtilis) + 0.001028 Anteisoheptadecanoylcardiolipin (B. subtilis) + 0.001192 Isopentadecanoylcardiolipin (B. subtilis) + 0.002019 Anteisopentadecanoylcardiolipin (B. subtilis) + 0.0002781 Isohexadecanoylcardiolipin (B. subtilis) <=> Lipid composition of B. subtilis (rxn10201)
- 0.0115188 Phosphatidylglycerol ditetradecanoyl + 0.0466491 Phosphatidylglycerol dihexadecanoyl + 0.0158583 Phosphatidylglycerol dioctadecanoyl + 0.0176025 Triglucosyl-1,2 dipalmitoylglycerol + 0.00423439 Triglucosyl-1,2 dimyristoylglycerol + 0.00612218 Triglucosyl-1,2 distearoylglycerol + 0.0130731 Triglucosyl-1,2 diisoheptadecanoylglycerol + 0.0307221 Triglucosyl-1,2 dianteisoheptadecanoylglycerol + 0.00202523 Triglucosyl-1,2 diisotetradecanoylglycerol + 0.0345623 Triglucosyl-1,2 diisopentadecanoylglycerol + 0.0585539 Triglucosyl-1,2 dianteisopentadecanoylglycerol + 0.00819188 Triglucosyl-1,2 diisohexadecanoylglycerol + 0.0342389 Diisoheptadecanoylphosphatidylglycerol + 0.0804838 Dianteisoheptadecanoylphosphatidylglycerol + 0.00550976 Diisotetradecanoylphosphatidylglycerol + 0.0927524 Diisopentadecanoylphosphatidylglycerol + 0.157168 Dianteisopentadecanoylphosphatidylglycerol + 0.0217076 Diisohexadecanoylphosphatidylglycerol + 0.0292466 Diglucosyl-1,2 dipalmitoylglycerol + 0.00710852 Diglucosyl-1,2 dimyristoylglycerol + 0.0100837 Diglucosyl-1,2 distearoylglycerol + 0.0216267 Diglucosyl-1,2 diisoheptadecanoylglycerol + 0.0508329 Diglucosyl-1,2 dianteisoheptadecanoylglycerol + 0.00339964 Diglucosyl-1,2 diisotetradecanoylglycerol + 0.057705 Diglucosyl-1,2 diisopentadecanoylglycerol + 0.0977851 Diglucosyl-1,2 dianteisopentadecanoylglycerol + 0.0136127 Diglucosyl-1,2 diisohexadecanoylglycerol + 0.0226171 Monoglucosyl-1,2 dipalmitoylglycerol + 0.00557848 Monoglucosyl-1,2 dimyristoylglycerol + 0.00769467 Monoglucosyl-1,2 distearoylglycerol + 0.0166061 Monoglucosyl-1,2 diisoheptadecanoylglycerol + 0.0390292 Monoglucosyl-1,2 dianteisoheptadecanoylglycerol + 0.00266797 Monoglucosyl-1,2 diisotetradecanoylglycerol + 0.0449513 Monoglucosyl-1,2 diisopentadecanoylglycerol + 0.0761584 Monoglucosyl-1,2 dianteisopentadecanoylglycerol + 0.0105264 Monoglucosyl-1,2 diisohexadecanoylglycerol + 0.00575028 Palmitoyllysylphophatidylglycerol + 0.00140149 Myristoyllysylphophatidylglycerol + 0.00197612 Stearoyllysylphophatidylglycerol + 0.0042445 Isoheptadecanoyllysylphophatidylglycerol + 0.00997457 Anteisoheptadecanoyllysylphophatidylglycerol + 0.000670226 Isotetradecanoyllysylphophatidylglycerol + 0.0113611 Isopentadecanoyllysylphophatidylglycerol + 0.0192478 Anteisopentadecanoyllysylphophatidylglycerol + 0.00267606 Isohexadecanoyllysylphophatidylglycerol + 0.00120806 Palmitoylcardiolipin (B. subtilis) + 0.000299945 Myristoylcardiolipin (B. subtilis) + 0.000408685 Stearoylcardiolipin (B. subtilis) + 0.00088427 Isoheptadecanoylcardiolipin (B. subtilis) + 0.00207778 Anteisoheptadecanoylcardiolipin (B. subtilis) + 0.00240926 Isopentadecanoylcardiolipin (B. subtilis) + 0.00408078 Anteisopentadecanoylcardiolipin (B. subtilis) + 0.000562093 Isohexadecanoylcardiolipin (B. subtilis) <=> Lipid composition of B. subtilis (rxn13568)